(E)-4-hydroxy-6-(styryl)pyran-2-one (cpd47587) in ModelSEED biochemistry

formula C13H10O3, charge 0, mass 214.22; SMILES O=c1cc(O)cc(/C=C/c2ccccc2)o1; InChIKey LGSQMZHPXAWUAT-VOTSOKGWSA-N

Synonyms: 4-hydroxy-6-[(E)-2-phenylethenyl]pyran-2-one; 4-hydroxy-6-stryryl-2-pyrone

MetaCyc CPD-22601

Formed in:
- (6E)-3,5-dioxo-7-phenylhept-6-enoyl-[styrylpyrone synthase] <=> Polyketide-ACP-Proteins + (E)-4-hydroxy-6-(styryl)pyran-2-one (rxn58728)
- 2 H+ + 2 Malonyl-CoA + Cinnamoyl-CoA => 3 CoA + 2 CO2 + (E)-4-hydroxy-6-(styryl)pyran-2-one (rxn58867)
Consumed in:
- NADPH + H+ + (E)-4-hydroxy-6-(styryl)pyran-2-one => NADP + (E)-5,6-dihydro-4-hydroxy-6-(styryl)pyran-2-one (rxn58918)